# Glyoxylate metabolism

Organism: Mus musculus
Source: MitoCarta3.0 (Rath et al. 2021, PMID:33174596)

Members (8):
- Agxt (alanine-glyoxylate aminotransferase): (matrix)
- Agxt2 (alanine-glyoxylate aminotransferase 2): (matrix)
- Aldh4a1 (aldehyde dehydrogenase 4 family, member A1): (matrix)
- Got2 (glutamatic-oxaloacetic transaminase 2, mitochondrial): (inner membrane)
- Grhpr (glyoxylate reductase/hydroxypyruvate reductase): (matrix)
- Hoga1 (4-hydroxy-2-oxoglutarate aldolase 1): (matrix)
- Ldhb (lactate dehydrogenase B)
- Prodh2 (proline dehydrogenase (oxidase) 2): (inner membrane)

Parent terms: is a Amino acid metabolism
